Receptor: ADORA2A
Organism: Homo sapiens
Protein name: Adenosine receptor A2a

Ligands in cell-cell communication lists:
1. ENTPD1 (Ectonucleoside triphosphate diphosphohydrolase 1): listed by CellChatDB (via LIANA), CellChatDB v2, CellPhoneDB (via LIANA), CellPhoneDB v5, Cellinker (via LIANA), LIANA consensus, NicheNet v2, OmniPath ligrecextra; CD39 signalling; cell-cell contact; Signaling by Ectonucleoside; ligand-receptor; PMID 21677139
2. NAMPT (Nicotinamide phosphoribosyltransferase): listed by CellPhoneDB (via LIANA), CellTalkDB, LIANA consensus, NicheNet v1, NicheNet v2, Qiao 2014; predicted; PMID 32103204
3. ADO (2-aminoethanethiol dioxygenase): listed by Cellinker (via LIANA), LIANA consensus
4. Adenosine: listed by MEBOCOST, MetaLinksDB; metabolite receptor; metabolite activation; metabolite binding; score 999; PMID 34255555, 29298852, 28598776, 23956030, 27747290, 17616786, 19635551
5. (-)-Morphine: listed by MetaLinksDB; metabolite binding; score 438
6. 2-Arachidonyl Glycerol ether: listed by MetaLinksDB; metabolite binding; score 205
7. ADCYAP1 (Pituitary adenylate cyclase-activating polypeptide): listed by NicheNet v1; predicted
8. ADM (Pro-adrenomedullin): listed by NicheNet v1; predicted
9. ADM2 (Protein ADM2): listed by NicheNet v1; predicted
10. AVP (Vasopressin-neurophysin 2-copeptin): listed by NicheNet v1; predicted
11. Acetaldehyde: listed by MetaLinksDB; metabolite binding; score 322
12. Adenosine (made or released through SLC29A1+NT5E): listed by CellPhoneDB v5; Signaling by Adenosine; ligand-receptor
13. Adenosine (made or released through SLC29A2+NT5E): listed by CellPhoneDB v5; Signaling by Adenosine; ligand-receptor
14. Adenosine (made or released through SLC29A3+NT5E): listed by CellPhoneDB v5; Signaling by Adenosine; ligand-receptor
15. Adenosine (made or released through SLC29A4+NT5E): listed by CellPhoneDB v5; Signaling by Adenosine; ligand-receptor
16. Adenosine monophosphate: listed by MetaLinksDB; metabolite binding; score 571
17. Alfentanil: listed by MetaLinksDB; metabolite binding; score 273
18. Amitriptyline: listed by MetaLinksDB; metabolite binding; score 286
19. Amoxapine: listed by MetaLinksDB; metabolite binding; score 214
20. Amphetamine: listed by MetaLinksDB; metabolite binding; score 809
21. Anandamide: listed by MetaLinksDB; metabolite binding; score 324
22. CALCA (Calcitonin gene-related peptide 1): listed by NicheNet v1; predicted
23. CALCB (Calcitonin gene-related peptide 2): listed by NicheNet v1; predicted
24. CGA (Glycoprotein hormones alpha chain): listed by NicheNet v1; predicted
25. CRH (Corticotropin-releasing hormone): listed by NicheNet v1; predicted
26. Carvedilol: listed by MetaLinksDB; metabolite binding; score 274
27. Chlorpromazine: listed by MetaLinksDB; metabolite binding; score 267
28. Ciprofloxacin: listed by MetaLinksDB; metabolite binding; score 282
29. Clenbuterol: listed by MetaLinksDB; metabolite binding; score 276
30. Cyclohexylamine: listed by MetaLinksDB; metabolite binding; score 307
31. D-Mannose: listed by MetaLinksDB; metabolite binding; score 322
32. Desipramine: listed by MetaLinksDB; metabolite binding; score 280
33. Dopamine: listed by MetaLinksDB; metabolite binding; score 952
34. FSHB (Follitropin subunit beta): listed by NicheNet v1; predicted
35. GCG (Pro-glucagon): listed by NicheNet v1; predicted
36. GHRH (Somatoliberin): listed by NicheNet v1; predicted
37. GIP (Gastric inhibitory polypeptide): listed by NicheNet v1; predicted
38. Glycine: listed by MetaLinksDB; metabolite binding; score 335
39. Histamine: listed by MetaLinksDB; metabolite binding; score 935; metabolite activation
40. IAPP (Islet amyloid polypeptide): listed by NicheNet v1; predicted
41. INSL3 (Insulin-like 3): listed by NicheNet v1; predicted
42. LHB (Lutropin subunit beta): listed by NicheNet v1; predicted
43. NT5E+SLC29A1: listed by OmniPath ligrecextra; PMID 32514148
44. NT5E+SLC29A2: listed by OmniPath ligrecextra; PMID 32514148
45. NT5E+SLC29A3: listed by OmniPath ligrecextra; PMID 32514148
46. NT5E+SLC29A4: listed by OmniPath ligrecextra; PMID 32514148
47. Norepinephrine: listed by MetaLinksDB; metabolite binding; score 931
48. Nortriptyline: listed by MetaLinksDB; metabolite binding; score 286
49. Oxymetazoline: listed by MetaLinksDB; metabolite binding; score 270
50. PA(16:0/16:0): listed by MetaLinksDB; metabolite binding; score 322
51. PE(16:0/16:0): listed by MetaLinksDB; metabolite binding; score 322
52. POMC (Pro-opiomelanocortin): listed by NicheNet v1; predicted
53. PTH (Parathyroid hormone): listed by NicheNet v1; predicted
54. PTHLH (Parathyroid hormone-related protein): listed by NicheNet v1; predicted
55. Palmitic acid: listed by MetaLinksDB; metabolite binding; score 467; metabolite activation
56. Polyoxyethylene 40 monostearate: listed by MetaLinksDB; metabolite binding; score 287
57. Prazosin: listed by MetaLinksDB; metabolite binding; score 366
58. Prostaglandin E1: listed by MetaLinksDB; metabolite binding; score 271
59. Prostaglandin E2: listed by MetaLinksDB; metabolite binding; score 934
60. RLN1 (Prorelaxin H1): listed by NicheNet v1; predicted
61. RLN2 (Prorelaxin H2): listed by NicheNet v1; predicted
62. RLN3 (Relaxin-3): listed by NicheNet v1; predicted
63. Retinal: listed by MetaLinksDB; metabolite binding; score 322
64. SCT (Secretin): listed by NicheNet v1; predicted
65. SLC29A1+NT5E: listed by CellChatDB v2; Adenosine signalling; non-protein signaling; PMID 32514148
66. SLC29A2+NT5E: listed by CellChatDB v2; Adenosine signalling; non-protein signaling; PMID 32514148
67. SLC29A3+NT5E: listed by CellChatDB v2; Adenosine signalling; non-protein signaling; PMID 32514148
68. SLC29A4+NT5E: listed by CellChatDB v2; Adenosine signalling; non-protein signaling; PMID 32514148
69. Serotonin: listed by MetaLinksDB; metabolite binding; score 928
70. Stearic acid: listed by MetaLinksDB; metabolite binding; score 800
71. TSHB (Thyrotropin subunit beta): listed by NicheNet v1; predicted
72. Tamsulosin: listed by MetaLinksDB; metabolite binding; score 325
73. Thioproperazine: listed by MetaLinksDB; metabolite binding; score 275
74. Thymidine: listed by MetaLinksDB; metabolite binding; score 577
75. Trazodone: listed by MetaLinksDB; metabolite binding; score 209
76. Trehalose: listed by MetaLinksDB; metabolite binding; score 391
77. Uridine 5'-diphosphate: listed by MetaLinksDB; metabolite binding; score 556
78. VIP (VIP peptides): listed by NicheNet v1; predicted
79. Valsartan: listed by MetaLinksDB; metabolite binding; score 417; metabolite activation
80. beta-Ionone: listed by MetaLinksDB; metabolite binding; score 322